Compound: dTDP-D-oliose
KEGG compound C12446
Also called: dTDP-2,6-dideoxy-D-galactose

[Properties]
* Formula: C16H26N2O14P2
* Exact mass: 532.0859
* Mol weight: 532.33

[Reactions]
* Premithramycin A1 + dTDP-D-oliose <=> Premithramycin A2' + dTDP (R06717, EC 2.4.1.-)

[Cross-references]
* PubChem: 582836
* NIKKAJI: J2.783.617H
